benzil reductase ((S)-benzoin forming)
KEGG ortholog K16216
Symbol: yueD
EC: 1.1.1.320

Functional classification:
  KEGG Orthology (KO) > Not Included in Pathway or Brite > Unclassified: metabolism > Enzymes with EC numbers
  Enzymes > 1. Oxidoreductases > 1.1  Acting on the CH-OH group of donors > 1.1.1  With NAD+ or NADP+ as acceptor > 1.1.1.320  benzil reductase [(S)-benzoin forming]

Genes in model organisms:
  Saccharomyces cerevisiae (budding yeast): IRC24
  Bacillus subtilis subsp. subtilis 168: yueD

Cross-references:
  COG: COG1028

References:
  Maruyama R et al. Isolation and expression of a Bacillus cereus gene encoding benzil reductase. Biotechnol Bioeng 75:630-3 (2001) doi:10.1002/bit.1191
  Maruyama R et al. The enzymes with benzil reductase activity conserved from bacteria to mammals. J Biotechnol 94:157-69 (2002) doi:10.1016/S0168-1656(01)00426-6
